A human disease entry

Genes
GNAQ (G protein subunit alpha q)

This disease is Congenital capillary malformations.
KEGG disease H02946
Category: Congenital malformation

Congenital capillary malformations (CMC), also known as port-wine stains, are common congenital cutaneous capillary malformations. Most CMCs occur sporadically and present as a solitary lesion. CMC may also be associated with other syndromes, especially Sturge-Weber syndrome. A somatic GNAQ mutation was recently identified in patients with sporadic CMC and Sturge-Weber syndrome. The GNAQ gene encodes for G alpha q, a G-protein subunit that is involved in intracellular downstream signaling of transmembrane proteins.

Classification
Human diseases in ICD-11 classification > 20 Developmental anomalies > Structural developmental anomalies primarily affecting one body system > Structural developmental anomalies of the skin > Developmental anomalies of cutaneous vasculature > LC50  Developmental capillary vascular malformations of the skin

Cross-references
ICD-11: LC50
MeSH: C535816
OMIM: 163000

References
Shirley MD et al. Sturge-Weber syndrome and port-wine stains caused by somatic mutation in GNAQ. N Engl J Med 368:1971-9 (2013) doi:10.1056/NEJMoa1213507
Lian CG et al. Novel genetic mutations in a sporadic port-wine stain. JAMA Dermatol 150:1336-40 (2014) doi:10.1001/jamadermatol.2014.1244
